Myasthenic Syndrome, Congenital, with Facial Dysmorphism, associated with Acetylcholine Receptor Deficiency
Organism: Homo sapiens
Source: DisGeNet, disease

Members (4):
- CHRNB1, CHRND, MUSK, RAPSN